L-Mimosine (cpd02900) in ModelSEED biochemistry

formula C8H10N2O4, charge 0, mass 198.0; SMILES [NH3+][C@@H](Cn1ccc(=O)c(O)c1)C(=O)[O-]; InChIKey WZNJWVWKTVETCG-YFKPBYRVSA-N

Synonyms: (2S)-2-azaniumyl-3-(3-oxido-4-oxo-1,4-dihydropyridin-1-yl)propanoate; (S)-2-Amino-3-(3-hydroxy-4-oxo-4H-pyridin-1-yl)propanoate; (S)-2-amino-3-(3-hydroxy-4-oxo-4h-pyridin-1-yl)propanoate; 3-(3,4-dihydroxypyridin-1-yl)-L-alanine; Leucenol

KEGG C04771; MetaCyc AMINO-ETCETERA-PYRIDIN-1-YL-PROPANOATE

Formed in:
- O-Acetyl-L-serine + 3,4-Dihydroxypyridine <=> Acetate + H+ + L-Mimosine (rxn24297, EC 2.5.1.52)
Consumed in:
- H2O + L-Mimosine <=> L-Serine + 3-Hydroxy-4H-pyrid-4-one (rxn03022, EC 3.5.1.61)
- H2O + L-Mimosine <=> L-Serine + 3,4-Dihydroxypyridine (rxn39457, EC 3.5.1.61)